# Cofetuzumab pelidotin (USAN)
KEGG drug D11118

## Properties
- Formula: C6774H10418N1778O2096S46
- Exact mass: 151681.0431
- Mol weight: 151774.92
- Type: Antibody-drug conjugate

## Efficacy
- Antineoplastic

## Targets
- PTK7

## Classification
- Target-based classification of drugs > Protein kinases > Receptor tyrosine kinases (RTK) > CCK family > PTK7

## Cross-references
- CAS: 1869937-48-3
- PubChem: 376219042
